Organism: Homo sapiens
Source: UniProt tissue, tissue

Members (2):
1. AGGF1, ZNF354C

Category: Microvascular endothelial cells